p-Coumaroyl-CoA + Malonyl-CoA + Hexanoyl-CoA + H2O <=> 1-(4-Hydroxyphenyl)-1-decene-3,5-dione + 3 CoA + 2 CO2
KEGG reaction R08796

Equation:
p-Coumaroyl-CoA + Malonyl-CoA + Hexanoyl-CoA + H2O <=> 1-(4-Hydroxyphenyl)-1-decene-3,5-dione + 3 CoA + 2 CO2

Compounds:
H2O (C00001, H2O)
CoA (C00010, C21H36N7O16P3S)
CO2 (C00011, CO2)
Malonyl-CoA (C00083, C24H38N7O19P3S)
p-Coumaroyl-CoA (C00223, C30H42N7O18P3S)
Hexanoyl-CoA (C05270, C27H46N7O17P3S)
1-(4-Hydroxyphenyl)-1-decene-3,5-dione (C17744, C16H20O3)

Substrate-product pairs:
CoA / Malonyl-CoA (RC00004)
CoA / p-Coumaroyl-CoA (RC00004)
CoA / Hexanoyl-CoA (RC00004)
p-Coumaroyl-CoA / 1-(4-Hydroxyphenyl)-1-decene-3,5-dione (RC02969)

Pathways:
Stilbenoid, diarylheptanoid and gingerol biosynthesis (map00945)
Biosynthesis of secondary metabolites (map01110)

Comment:
several steps reaction
polyketide synthase(s)
